Functional Characterization of Premnaspirodiene Oxygenase, a Cytochrome P450 Catalyzing Regio- and Stereo-specific Hydroxylations of Diverse Sesquiterpene Substrates
Functional Characterization of Premnaspirodiene Oxygenase, a Cytochrome P450 Catalyzing Regio- and Stereo-specific Hydroxylations of Diverse Sesquiterpene Substrates. Shunji Takahashi, et al. J Biol Chem. ;282(43):31744-31754. PMC2695360, F1

FPP is diverted from the central mevalonate pathway via the action of sesquiterpene synthases (EAS and HPS)to generate EA and premnaspirodiene. Successive hydroxylations of EA at C-1 and C-3 are catalyzed by EAH to yield capsidiol. Successive hydroxylations of premnaspirodieneat C-2 with a preferred order, or hydroxylation followed by dehydration, for solavetivone biosynthesis has not been established. Relevant carbon atoms and rings are numbered.
